# Mapk14

Organism: Mus musculus
Source: iPTMnet
Note: the organism is that of the substrates

Substrates (phosphorylation sites) (2):
- Eea1 (early endosome antigen 1): T1392 (SIGNOR); PMID 16138080
- Khsrp (KH-type splicing regulatory protein): T693 (SIGNOR); PMID 16364914
